NAD+(P+) synthesis from quinolinic acid (main pathway) and nicotinic acid (salvage pathway)
Kynurenine Pathway of Tryptophan Metabolism: Regulatory and Functional Aspects. Abdulla A-B Badawy. Int J Tryptophan Res. 2017;10:1178646917691938. PMC5398323, F2
